Plausible mechanistic pathway of free‐radical addition of thiols to 2‐substituted hexoglycals shown on the example of 1
Photoinitiated Thiol‐ene Reactions of Enoses: A Powerful Tool for Stereoselective Synthesis of Glycomimetics with Challenging Glycosidic Linkages. Anikó Borbás. Chemistry. 2020 May 15;26(28):6090-6101. PMC7317871, F1

Plausible mechanistic pathway of free‐radical addition of thiols to 2‐substituted hexoglycals shown on the example of 1. The only productive pathway leading to complete 1,2‐cis‐α diastereoselectivity is highlighted in green.
